COA1: pathway-derived functional interactions
Reactome functional interaction network. Organism: Homo sapiens.

- COA1 is acted on by [activation, catalysis] COQ10A, COQ10B.
- COA1 is acted on by [activation] DMAC1, DMAC2, FOXRED1, HIGD1A, HIGD2A, RAB5IF, SFXN4.
- COA1 is acted on by [catalysis, same complex, shared input] COA3.
- COA1 is acted on by [catalysis] COA5, COX11, COX15, COX16, COX19, SCO1, SCO2.
- COA1 is functionally linked, without direction, to [same complex, shared input] ACAD9, COX4I1, COX4I2, COX5A, COX6C, COX7B, COX7C, COX8A, COX8C, ECSIT, MT-CO1, MT-CO2, MT-ND1, MT-ND3, MT-ND4, MT-ND5, MT-ND6, NDUFA1, NDUFA10, NDUFA11, NDUFA12, NDUFA13, NDUFA2, NDUFA3, NDUFA5, NDUFA6, NDUFA7, NDUFA8, NDUFA9, NDUFAB1, NDUFAF1, NDUFAF2, NDUFAF3, NDUFAF4, NDUFAF5, NDUFAF6, NDUFAF7, NDUFB1, NDUFB10, NDUFB11, NDUFB2, NDUFB3, NDUFB4, NDUFB5, NDUFB6, NDUFB7, NDUFB8, NDUFB9, NDUFC1, NDUFC2, NDUFS1, NDUFS2, NDUFS3, NDUFS4, NDUFS5, NDUFS6, NDUFS7, NDUFS8, NDUFV1, NDUFV2, NDUFV3, TIMM21, TIMMDC1, TMEM126B, TMEM186.
- COA1 is functionally linked, without direction, to [same complex] CMC1, COX14, MT-ND2, SMIM20, SURF1.
- COA1 is functionally linked, without direction, to [same reaction] PET100, PET117, PNKD, TACO1, TMEM223.
- COA1 is functionally linked, without direction, to [shared input] COX17, COX6A1, COX6A2, COX6B1, COX6B2, COX7A1, COX7A2, COX7A2L, MT-CO3, NDUFA4.